4-phenylphenol
Chrysemys picta, Comparative Toxicogenomics Database, MeSH C019046

Interactions in context:
- 4-phenylphenol inhibits the reaction [[6-fluorotestosterone co-treated with Norgestrel] binds to and results in increased activity of AR protein] (PMID 33049310)
- 4-phenylphenol binds to and results in increased activity of ESR1 protein (PMID 33049310)
